Reaction catalysed:
- (2S,3R)-3-hydroxybutane-1,2,3-tricarboxylate = pyruvate + succinate
Rhea reactions: (2S,3R)-3-hydroxybutane-1,2,3-tricarboxylate = pyruvate + succinate (RHEA:16809)
Cofactors recorded on its proteins: Mg(2+) (35)
Pathways recorded on its proteins:
- Carbohydrate metabolism; glyoxylate cycle; (S)-malate from isocitrate (24)
- Organic acid metabolism; propanoate degradation (12)

Swiss-Prot proteins (37 in 32 organisms):
- Aeropyrum pernix (strain ATCC 700893 / DSM 11879 / JCM 9820 / NBRC 100138 / K1): prpB (Q9YFM7)
- Aspergillus fumigatus (strain ATCC MYA-4609 / CBS 101355 / FGSC A1100 / Af293) (Neosartorya fumigata): icl1 (Q6T267)
- Aspergillus nidulans (strain FGSC A4 / ATCC 38163 / CBS 112.46 / NRRL 194 / M139) (Emericella nidulans): acuD (P28298), mclA (C8V9Y5)
- Candida albicans (Yeast): ICL1 (Q9P8Q7)
- Candida glabrata (strain ATCC 2001 / BCRC 20586 / JCM 3761 / NBRC 0622 / NRRL Y-65 / CBS 138) (Yeast) (Nakaseomyces glabratus): ICL1 (Q6FPK7)
- Candida tropicalis (Yeast): ICL1 (P20014)
- Coccidioides immitis (strain RS) (Valley fever fungus): ICL1 (Q96TP5)
- Coprinopsis cinerea (Inky cap fungus) (Hormographiella aspergillata): ACU-7 (O13439)
- Coprinopsis cinerea (strain Okayama-7 / 130 / ATCC MYA-4618 / FGSC 9003) (Inky cap fungus) (Hormographiella aspergillata): ACU-7 (A8NR45)
- Corynebacterium glutamicum (strain ATCC 13032 / DSM 20300 / JCM 1318 / BCRC 11384 / CCUG 27702 / LMG 3730 / NBRC 12168 / NCIMB 10025 / NRRL B-2784 / 534): prpB1 (Q8NSH8), prpB2 (Q8NSL2)
- Cupriavidus necator (Alcaligenes eutrophus) (Ralstonia eutropha): prpB (Q937P0)
- Debaryomyces hansenii (strain ATCC 36239 / CBS 767 / BCRC 21394 / JCM 1990 / NBRC 0083 / IGC 2968) (Yeast) (Torulaspora hansenii): ICL1 (Q6BRY4)
- Eremothecium gossypii (strain ATCC 10895 / CBS 109.51 / FGSC 9923 / NRRL Y-1056) (Yeast) (Ashbya gossypii): ICL1 (O94198)
- Escherichia coli (strain K12): prpB (P77541)
- Gibberella zeae (strain ATCC MYA-4620 / CBS 123657 / FGSC 9075 / NRRL 31084 / PH-1) (Wheat head blight fungus) (Fusarium graminearum): ICL1 (Q4HYR2)
- Kluyveromyces lactis (strain ATCC 8585 / CBS 2359 / DSM 70799 / NBRC 1267 / NRRL Y-1140 / WM37) (Yeast) (Candida sphaerica): ICL1 (Q8NJ72)
- Komagataella pastoris (Yeast) (Pichia pastoris): ICL1 (Q9C124)
- Leptosphaeria maculans (Blackleg fungus) (Phoma lingam): ICL1 (Q86ZF1)
- Mycobacterium tuberculosis (strain ATCC 35801 / TMC 107 / Erdman): icl1 (H8EVV4), aceAb (H8F3R6)
- Mycobacterium tuberculosis (strain CDC 1551 / Oshkosh): icl1 (P9WKK6)
- Neurospora crassa (strain ATCC 24698 / 74-OR23-1A / CBS 708.71 / DSM 1257 / FGSC 987): acu-3 (P28299)
- Pyricularia oryzae (strain 70-15 / ATCC MYA-4617 / FGSC 8958) (Rice blast fungus) (Magnaporthe oryzae): ICL1 (P0CT06)
- Pyricularia oryzae (strain Y34) (Rice blast fungus) (Magnaporthe oryzae): ICL1 (L7HUY5)
- Saccharomyces cerevisiae (strain ATCC 204508 / S288c) (Baker's yeast): ICL1 (P28240), ICL2 (Q12031)
- Salmonella typhimurium (strain LT2 / SGSC1412 / ATCC 700720): prpB (Q56062)
- Schizosaccharomyces pombe (strain 972 / ATCC 24843) (Fission yeast): icl2 (Q9P6J1)
- Shewanella oneidensis (strain ATCC 700550 / JCM 31522 / CIP 106686 / LMG 19005 / NCIMB 14063 / MR-1): prpB (Q8EJW1)
- Talaromyces marneffei (Penicillium marneffei): icl1 (Q96WZ5)
- Trichoderma atroviride (strain ATCC 20476 / IMI 206040) (Hypocrea atroviridis): mcl (G9NNY7)
- Vibrio cholerae serotype O1 (strain ATCC 39315 / El Tor Inaba N16961): prpB (Q9KSC2)
- Williopsis jadinii (Torula yeast) (Cyberlindnera jadinii): ICL1 (Q9HFN2)
- Yarrowia lipolytica (strain CLIB 122 / E 150) (Yeast) (Candida lipolytica): ICL1 (P41555), YALI0F31999g (Q6BZP5)

This is EC 4.1.3.30, methylisocitrate lyase.
Other names: (2S,3R)-3-hydroxybutane-1,2,3-tricarboxylate pyruvate-lyase
Class: Lyases (EC 4.-.-.-) > Carbon-carbon lyases (EC 4.1.-.-) > Oxo-acid-lyases (EC 4.1.3.-)
Comments:
- Acts on threo-Ds-2-methylisocitrate, but not on threo-Ds-isocitrate, threo-DL-isocitrate or erythro-Ls-isocitrate.
